N-(5Z,8Z,11Z,14Z-eicosatetraenoyl)-sn-glycero-3-phosphoethanolamine (cpd41375) in ModelSEED biochemistry

formula C25H43NO7P, charge -1; SMILES CCCCC/C=C\C/C=C\C/C=C\C/C=C\CCCC(=O)NCCOP(=O)([O-])OC[C@H](O)CO; InChIKey PAGKVQGBMADPCS-XSQXPFHXSA-M

Synonyms: (2R)-2,3-dihydroxypropyl 2-{[(5Z,8Z,11Z,14Z)-icosa-5,8,11,14-tetraenoyl]amino}ethyl phosphate; sn-glycero-3-phospho-N-(arachidonoyl)ethanolamine; N-(5Z,8Z,11Z,14Z-eicosatetraenoyl)-sn-glycero-3-phosphoethanolamine(1-); N-(5Z,8Z,11Z,14Z-icosatetraenoyl)-sn-glycero-3-phosphoethanolamine(1-)

MetaCyc CPD-22238; ChEBI 85230

Formed in:
- H2O + N-(5Z,8Z,11Z,14Z-eicosatetraenoyl)-1-(9Z-octadecenoyl)-sn-glycero-3-phosphoethanolamine => H+ + Oleate + N-(5Z,8Z,11Z,14Z-eicosatetraenoyl)-sn-glycero-3-phosphoethanolamine (rxn52076)
- H2O + an N-arachidonoyl-2-lysophosphatidylethanolamine <=> Fatty-Acids + N-(5Z,8Z,11Z,14Z-eicosatetraenoyl)-sn-glycero-3-phosphoethanolamine (rxn57198)
- H2O + an N-arachidonoyl-1-lysophosphatidylethanolamine <=> Fatty-Acids + N-(5Z,8Z,11Z,14Z-eicosatetraenoyl)-sn-glycero-3-phosphoethanolamine (rxn60614)
Consumed in:
- H2O + N-(5Z,8Z,11Z,14Z-eicosatetraenoyl)-sn-glycero-3-phosphoethanolamine <=> H+ + Glycerol-3-phosphate + Anandamide (rxn52082)